A KEGG ortholog group

## Functional classification
  KEGG Orthology (KO) > Brite Hierarchies > Protein families: metabolism > Protein kinases
  Enzymes > 2. Transferases > 2.7  Transferring phosphorus-containing groups > 2.7.11  Protein-serine/threonine kinases > 2.7.11.11  cAMP-dependent protein kinase
  Protein kinases > Serine/threonine kinases: AGC group > PKA family

The ortholog described above: protein kinase X
KEGG ortholog K19584
Symbol: PRKX
EC: 2.7.11.11

## Genes in model organisms
  Homo sapiens (human): PRKX
  Mus musculus (house mouse): Prkx
  Drosophila melanogaster (fruit fly): Pka-C3
  Caenorhabditis elegans (nematode): F47F2.1
  Rattus norvegicus (rat): Prkx
  Danio rerio (zebrafish): prkx

## Cross-references
  GO: 0004691

## References
  Li X et al. PRKX, a phylogenetically and functionally distinct cAMP-dependent protein kinase, activates renal epithelial cell migration and morphogenesis. Proc Natl Acad Sci U S A 99:9260-5 (2002) doi:10.1073/pnas.132051799
  Huang S et al. PRKX, a Novel cAMP-Dependent Protein Kinase Member, Plays an Important Role in Development. J Cell Biochem 117:566-73 (2016) doi:10.1002/jcb.25304
